Type: synthetic organic

Targets:
GluK1 [GRIK1] (agonist, full agonist, non-selective; human)
GluK2 [Grik2] (agonist, full agonist, non-selective; pKd 8.2; rat; PMID 8996224)
GluK3 [GRIK3] (agonist, full agonist, non-selective; human)
GluK4 [GRIK4] (agonist, full agonist, non-selective; human)
GluK5 [GRIK5] (agonist, full agonist, non-selective; human)

Ligand: [3H]kainate